Regulator: Camostat
Type: chemical
Organism: Homo sapiens
Identifier: CID:2536

Targets:
Camostat (chemical) down-regulates the activity of TMPRSS2 by chemical inhibition. PMID 32142651